Development of a Novel Prognostic Signature Based on Antigen Processing and Presentation in Patients with Breast Cancer
Development of a Novel Prognostic Signature Based on Antigen Processing and Presentation in Patients with Breast Cancer. Aoshuang Qi, et al. Pathol Oncol Res. 2021;27:600727. PMC8262234, F6

Pathway analysis for genes of low-risk and high-risk BC patients (A) KEGG analysis for genes positively correlated with risk score (B) PPI network for genes positively correlated with risk score (C) KEGG analysis for genes negatively correlated with risk score (D) PPI network for genes negatively correlated with risk score.

Possible Mus musculus genes, matched automatically to the figure's text: act, Kit, Th, fa
